MNXR153116: Butanesulfonate transport via ABC system (periplasm)

Reaction: H(+) [side 1] + ADP [side 1] + butane-1-sulfonate [side 1] + phosphate [side 1] = ATP [side 1] + butane-1-sulfonate [side 2] + H2O [side 1]
Mass and charge balanced. Transport between compartments.
Compounds:
- H(+) (MNXM1; mnx:PROTON), H, charge 1, SMILES [H+]
- ADP (MNXM40333; chebi:456216), C10H12N5O10P2, charge -3, SMILES NC1=NC=NC2=C1N=CN2[C@@H]1O[C@H](COP(=O)([O-])OP(=O)([O-])[O-])[C@@H](O)[C@H]1O
- butane-1-sulfonate (MNXM730561; chebi:61911), C4H9O3S, charge -1, SMILES CCCCS(=O)(=O)[O-]
- phosphate (MNXM9; chebi:43474), HO4P, charge -2, SMILES [H]OP(=O)([O-])[O-]
- ATP (MNXM3; chebi:30616), C10H12N5O13P3, charge -4, SMILES NC1=NC=NC2=C1N=CN2[C@@H]1O[C@H](COP(=O)([O-])OP(=O)([O-])OP(=O)([O-])[O-])[C@@H](O)[C@H]1O
- H2O (WATER; mnx:WATER), H2O, charge 0, SMILES [H]O[H]

The same reaction in each source database:
- BiGG BUTSO3abcpp (Butanesulfonate transport via ABC system (periplasm)): ADP C10H12N5O10P2 [cytosol] + Butanesulfonate [cytosol] + H+ [cytosol] + Phosphate [cytosol] = ATP C10H12N5O13P3 [cytosol] + H2O H2O [cytosol] + Butanesulfonate [periplasm]
- ModelSEED rxn05512 (butanesulfonate transport via ABC system; BUTSabc): H2O [inside] + ATP [inside] + butanesulfonate [outside] = ADP [inside] + Phosphate [inside] + H+ [inside] + butanesulfonate [inside]
- ModelSEED rxn08181 (butanesulfonate transport via ABC system (periplasm); BUTSO3abcpp; butanesulfonate transport via ABC system): H2O [inside] + ATP [inside] + butanesulfonate [outside] = ADP [inside] + Phosphate [inside] + H+ [inside] + butanesulfonate [inside]
- VMH BUTSO3abc: Water [cytosol] + ATP [cytosol] + butanesulfonate [extracellular] => h [cytosol] + ADP [cytosol] + hydrogenphosphate [cytosol] + butanesulfonate [cytosol]
- VMH BUTSO3abcpp: Water [cytosol] + ATP [cytosol] + butanesulfonate [periplasm] => h [cytosol] + ADP [cytosol] + hydrogenphosphate [cytosol] + butanesulfonate [cytosol]
